CEP170P1
Organism: Homo sapiens
Identifier: Q96L14
Protein name: Cep170-like protein

Regulation collected from pathway and interaction resources:
1. FOXP3 (Forkhead box protein P3) regulates transcription of CEP170P1 [HTRIdb; PMID 20554955]
2. Binding partners, no direction known: AIMP2 [HINT, IntAct, SPIKE; PMID 26496610, 16189514, 25416956]; CCDC120 [IntAct, SPIKE; PMID 25416956, 29892012, 16189514, 17145710]; CENPO [IntAct, SPIKE; PMID 16189514, 19447967, 25416956, 17145710]; CEP170P1 [IntAct, Lit-BM-17; PMID 16189514, 19447967, 20360068]; KIFC3 [HINT, IntAct; PMID 33961781, 25416956]; OIP5 [HINT, IntAct; PMID 33961781, 25416956]

Intercellular roles and location: intracellular